XKR3 (Homo sapiens): relations recorded in Comparative Toxicogenomics Database
Gene-to-gene relations here were derived automatically, often by joining two papers through a shared chemical. They need not mean that one gene acts on the other.

XKR3 is affected by CGP 52608 [PMID 28238834]; N(alpha)-methyl-L-tryptophan [PMID 31054353]; S-(1,2-dichlorovinyl)-L-cysteine [PMID 35811015]; lipopolysaccharide [PMID 35811015]; paracetamol [PMID 26690555]; sodium arsenite [PMID 29301061].
XKR3 is in a complex with RORA.